A compound

Properties:
Formula: C20H30O4
Exact mass: 334.2144
Mol weight: 334.45

Classification:
Lipids > PR  Prenol lipids > PR01 Isoprenoids > PR0104 C20 isoprenoids (diterpenes) > PR010431 Lathyrane diterpenoids
Phytochemical compounds > Terpenoids > Diterpenoids (C20) > Others

Name of this compound: Lathyrol
KEGG compound C09125

Cross-references:
CAS: 34420-19-4
PubChem: 11317
ChEBI: 6386
KNApSAcK: C00003450
NIKKAJI: J19.006C
